Simplified schematic of the riboflavin biosynthetic pathway in flavinogenic yeasts under iron limitation
Hog1 MAP kinase modulates early riboflavin accumulation under low-pH and saline conditions in Debaryomyces hansenii. Diana Villarreal-Huerta, et al. Front Microbiol. 2026 Feb 20;17(NA). PMC12963334, F1

Simplified schematic of the riboflavin biosynthetic pathway in flavinogenic yeasts under iron limitation. The pathway is fueled by glycolysis and pentose phosphate pathway precursors (green square: 6-PGDH, 6-phosphogluconate dehydrogenase; R-5-P, ribose-5-phosphate; Ru-5-P, ribulose-5-phosphate). PRS3 encodes 5-phosphoribosyl-1-pyrophosphate synthetase (PRPPS), responsible for PRPP (5-phosphoribosyl-1- pyrophosphate) production. The ADE4 gene encodes 5-phosphoribosyl-1-pyrophosphate amidotransferase (PPAT), a key enzyme in purine biosynthesis that catalyzes the first step of the de novo pathway. Purine-derived precursors (orange square: PRPP, 5-phosphoribosyl-1- pyrophosphate; PRD, 5-phosphoribosylamine; IMP, inosine monophosphate; XMP, xanthosine monophosphate; GMP, guanosine monophosphate; GTP, guanosine triphosphate). Key genes/enzymes of riboflavin pathway include RIB1/Rib1 (GTP cyclohydrolase II), RIB2/Rib2 (DArPP deaminase), a putative haloacid dehalogenase/phosphatase (HAD), RIB4/Rib4 (dimethylribityllumazine synthase), RIB5/Rib5 (riboflavin synthase), RIB6/Rib6 (4-dihydroxy-2-butanone-4-phosphate synthase), and RIB7/Rib7 (5-amino-6-(5-phosphoribosylamino) uracil reductase). The intermediates in the riboflavin pathway include DARPP (2,5-diamino-6-ribosylamino-4(3H)-pyrimidinone 5′-phosphate), DArPP (5-amino-6-(D-ribitylamino) uracil 5′-phosphate), ArPP (5-amino-6-ribityl-amino-2,4(1H, 3H) pyrimidinedione 5′-phosphate), ArU (5-amino-6-(D-ribitylamino) uracil), DHBP (3,4-dihydroxy-2-butanone-4-phosphate), DMRL (6,7-dimethyl-8-ribityllumazine), FMN (flavin mononucleotide), and FAD (flavin adenine dinucleotide). In the vacuole, riboflavin can be stored through a process dependent on Vma1, the vacuolar ATPase subunit A. Riboflavin can also be secreted via Rfe1, a riboflavin excretase. Under iron homeostasis conditions, the GATA-type transcription factor Sfu1 prevents iron toxicity in iron-replete medium by inhibiting Sef1, a transcription factor that activates iron acquisition genes, including RIB genes. Blue arrows indicate positive regulation; red blunt arrows indicate negative regulation. Image based on findings reported in the literature (Voronovsky et al., 2002; Dmytruk et al., 2004; Voronovsky et al., 2004; Haase et al., 2013; Sarge et al., 2015; Sa et al., 2016; Ruchala et al., 2022, 2025). Created using BioRender.com, accessed on 29 August 2025
